Organism: Homo sapiens

Complexes listed under this subunit:
- CALCOCO2, [this subunit] [PDB; PDB:3vvw]
- [this subunit] x8, PLEKHM1 x8 [PDB; PDB:5dpw]

Subunit: MAP1LC3C